Events in order:
1. Molecular initiating event: Increased, DNA damage and mutation [cellular level]
2. Key event: Increase Chromosomal Aberrations [molecular level]
3. Key event: Inadequate DNA repair [cellular level]
4. Key event: Increase, Mutations [molecular level]
5. Key event: Increased microRNA expression [cellular level]
6. Key event: Decreased SIRT1 expression [cellular level]
7. Key event: Increased activation, Nuclear factor kappa B (NF-kB) [cellular level]
8. Key event: Antagonism, Estrogen receptor [molecular level]
9. Key event: Epithelial Mesenchymal Transition [cellular level]
10. Adverse outcome: metastatic breast cancer [organ level]

Causal links:
- Increased, DNA damage and mutation leads to Inadequate DNA repair (adjacent, evidence high, quantitative understanding high)
- Inadequate DNA repair leads to Increase, Mutations (adjacent, evidence high, quantitative understanding high)
- Increase, Mutations leads to Increased microRNA expression (adjacent, evidence moderate, quantitative understanding moderate)
- Increased microRNA expression leads to Decreased SIRT1 expression (adjacent, evidence moderate, quantitative understanding moderate)
- Decreased SIRT1 expression leads to Increased activation, Nuclear factor kappa B (NF-kB) (adjacent, evidence moderate, quantitative understanding moderate)
- Increased activation, Nuclear factor kappa B (NF-kB) leads to Antagonism, Estrogen receptor (adjacent, evidence moderate, quantitative understanding moderate)
- Antagonism, Estrogen receptor leads to Epithelial Mesenchymal Transition (adjacent, evidence high, quantitative understanding high)
- Epithelial Mesenchymal Transition leads to metastatic breast cancer (adjacent, evidence high, quantitative understanding high)
- Increased, DNA damage and mutation leads to Increase Chromosomal Aberrations (non-adjacent, evidence high, quantitative understanding high)
- Increase Chromosomal Aberrations leads to Increased microRNA expression (non-adjacent, evidence high, quantitative understanding high)

Prototypical stressors: Ethyl alcohol

Taxa (evidence): human and other cells in culture (high), human (moderate), mice (moderate), rat (moderate), canine heartworm nematode (moderate), yeast (moderate)
Life stages: Adult, reproductively mature (moderate)
Sex: Female (high)

Name: DNA damage and mutations leading to Metastatic Breast Cancer
Adverse outcome pathway 443, AOP-Wiki. Short name: DNA damage and metastatic breast  cancer
OECD status: Under Development

Abstract:
This adverse outcome pathway details the effect of alcohol as a stressor in metastatic breast cancer. Aim of this AOP is intended to detail the linkage between alcohol and miRNA- SIRT-1 axis induced metastatic breast cancer which represents a knowledge gap as there are not many references available. Consecutive KEs identified are as follows.
Acetaldehyde, which is a metabolite of alcohol is considered a major mutagen which has been determined to induce genotoxic effects on DNA resulting in increased DNA damage. Inadequate DNA crosslink repair mechanisms leads to accumulation of damaged DNA resulting in impaired DNA synthesis leading to mutations and increased miRNA expression ; leads to disruption of SIRT-1 signalling . This step is followed by increased acetylation and activity of NFkB ; loss of estrogen receptor functions ; molecular alterations of epithelial cells ; gain of mesenchymal cell features ; eventuating in increased invasion and migration of breast cancer cells resulting in Metastatic breast cancer .

Background:
Alcoholic beverages are classified by the International Agency for Research on Cancer(IARC) as Group 1 carcinogens. Studies have reported alcohol consumption to be a risk factor for breast cancer in women(Room R et al, 2005). A woman drinking an average of two units of alcohol per day has an 8% higher risk of developing breast cancer than a woman who drinks an average of one unit of alcohol per day[2]. Alcohol is metabolized by alcohol dehydrogenase to acetaldehyde which is a mutagen. Various theories have been proposed which explain the mutagenicity of alcohol. Among them, the most relevant one for carcinoma of the breast has been proposed by Purohita et al, suggesting an alcohol-induced inactivation of the tumor suppressor gene BRCA1 and increased estrogen Responsiveness in breast tissues(Purohit V et al, 2005). Boffetta and Hashibe list plausible mechanisms of breast cancer as a result of the genotoxic effect of acetaldehyde-induced increased estrogen concentration(Boffetta P et al 2006). It has also been found that alcohol stimulates the epithelial-mesenchymal transition (EMT), because of which there is distant metastasis (Forsyth C. B. et al 2010). However, this mechanism needs to be elucidated in detail.
MicroRNAs (miRNAs) are non-coding, single-stranded RNA molecules that regulate target gene expression via post-transcriptional modifications [Mohr A. M& Mott J. L 2015 and Lai E. C. 2002). Several studies indicated the promising role of miRNA in the diagnosis and outcome prediction in several cancers (Mirzaei H et al 2018 and Liu, S. Y et al 2017). miRNA-21 is upregulated and promotes metastasis in several cancers (Kunita, A et al 2018 and Liu Z et al 2015). A Chinese study by Kunita et al proved that plasma levels of miRNA were up-regulated in large B-cell lymphoma patients (Kunita, A et al 2018). A study by Wang et al also proved that plasma levels of miR were upregulated in large B-cell lymphoma patients in China (Chen et al 2014). Although miR-21 was indicated to play a crucial role in the metastasis of lung cancer, ovarian cancer, and head and neck cancer through several signaling pathways, the molecular mechanism of how miR-21 regulates the EMT process in breast cancer is not clear (Liu S. Y et al, Lopez-Santillan et al 2018, Panagal M. et al 2018, Zhou, B.et al 2018, Brabletz T et al and Ye, X. et al 2017).There are a number of miRNAs which regulate SIRT 1 expression. The epithelial-mesenchymal transition (EMT) is a process that which epithelial cells lose their cell polarity and cell adhesion ability, which will lead to cancer metastasis (Vaziri H et al 2001 and Luo, J et al 2001). Epithelial cells exhibit the property of regular cell-cell contacts, adhesion to the surrounding cellular fabric, preventing the detachment of individual cells. Whereas mesenchymal cells do not form intercellular contacts.
Sirtuins are nicotinamide adenine dinucleotide (NAD+)–dependent deacetylases that function as intracellular regulators of transcriptional activity (Blander G & Guarente L 2004 and Roth M & Chen W 2014). It plays important roles in cell survival, signal transduction, and cell apoptosis by deacetylating key cell signaling molecules and apoptotic related proteins, such as NF-kB, p53, Ku70, and HIFs (Zhao, W et al 2008 and Chen W & Bhatia R 2013). Various studies have inconclusive reports on the role of SIRT1 in cancer, because of its opposite effects as both a tumor activator or suppressor in various human cancers, including breast cancer. Deng et al found that the expression of SIRT1 was lower in prostate cancer, bladder cancer, ovarian cancer, and glioblastoma when compared with normal tissues (Han, L et al 2013).On the contrary, it was found that, in leukemia and lung cancer, SIRT1 was significantly higher(Riggio M et al 2012 and Lee M S et al 2015).
This can be explained as follows: SIRT1-mediated deacetylation suppresses the functions of several tumor suppressors including p53, p73, and HIC1, it has been suggested that SIRT1 has a promoting function in tumor development and progression [Pinton G et al 2016, Pillai VB et al 2014, Wan G et al 2017 and Hwang B et al 2014]. In contrast, SIRT1 may have a suppressive activity in tumor cell growth by suppressing NF-κB, a transcription factor playing a central role in the regulation of the innate and adaptive immune responses and carcinogenesis, the dysregulation of which leads to the onset of tumorigenesis and tumor malignancy(Yuan J et al 2009, Wang R H et al 2008, Chen L F et al 2004 and Greten F R & Karin M 2004). Here, we aim to further explore the role of the SIRT1-NF kB signaling pathway in tumorigenesis of the breast as well as its associated mechanisms.
The nuclear factor-κB (NF- κB)/REL family of transcription factors is comprised of a RELA/p65,c-REL, RELB, p105/NF- κB1 and p100/NF- κB2 (Van Laere S J et al 2007). The p105 and p100 proteins can be processed by proteolytic cleavage into p50 and p52, respectively. Activation of the NF-κB signaling pathway leads to the induction of target genes that can inhibit apoptosis, interaction with cell cycle regulation, cell invasion, contribute to tumorigenesis and metastatic invasion (Shostak K & Chariot 2011). Activation NF-κB in breast cancer is loss of Estrogen Receptor (ER) expression and Human Epidermal Growth Factor Receptor 2 (HER-2) overexpressed via epidermal growth factor receptor (EGFR) and Mitogen-Activated Protein Kinase (MAPK) pathway (Ali S & Coombes R C 2002). Indeed, the binding of epidermal growth factor (EGF) to its receptor (EGFR) also ultimately activates NF-κB and most likely contributes to the enhanced activity of this transcription factor in ER-negative breast cancer cells (Kalkhoven E et al 1996).
Loss of ER function has been associated with constitutive NFkB activity and hyperactive MAPK, because of constitutive secretion of cytokine and growth factors, which ultimately culminates in aggressive, metastatic, hormone-resistant cancers (Merkhofer E C et al 2010). Activation of the progesterone receptor can lead to inhibition of NF-κB driven gene expression (Sethi G et al 2008) reducing its DNA binding and transcriptional activity. HER-2 activates NF-κB through the canonical pathway which surprisingly, involves IKKα (Ito, T et al 2010). Activation of NF-κB promotes the survival of tumor cells. Several gene products that negatively regulate apoptosis in tumor cells are controlled by NF-κB activation (Lee J et al 2010). Estrogen plays an important role in breast cancer initiation and progression. Breast cancer over time acquires different mutations and the proportion of estrogen receptor-negative cells in tumors increases. This transformation confers aggressive biological characteristics to breast cancer such as rapid growth, poor differentiation, and poor response to hormone therapy. NF-κB pathway plays important role in this pathway (Lee J et al 2010).
Expression of SIRT1 is controlled at multiple levels by transcriptional, post-transcriptional, and post-translational mechanisms under physiological and pathological conditions. Emerging evidence indicates that miRs are important regulators of SIRT1 expression (Lovis P et al 2008, Ortega F J et al 2010, Zovoilis A et al 2011, Yamakuchi M et al 2008 and Mullany L E et al 2017). Studies have shown that miR-34a directly binds to the 3′ untranslated region (UTR) of SIRT1 mRNA and reduces its expression (Ortega F J et al 2010).
Study findings support the hypothesis that alcohol consumption is able to influence miRNA expression. Considerable evidence from rodent and human studies demonstrates that disruption of the hepatic SIRT1 signaling by ethanol plays a central role in the development of AFLD (Yin H et al 2014, Li M et al 2014).Ethanol down-regulates SIRT1 in hepatic cells and in the animal livers. The ethanol-mediated disruption of SIRT1 signaling leads to excess fat accumulation and inflammatory responses in the liver of animals and humans. Treatment with resveratrol, a known SIRT1 agonist, can alleviate liver steatosis . Accumulating evidence demonstrates that ethanol-mediated SIRT1 inhibition leads to the development of AFLD largely through disruption of a signaling network mediated by various transcriptional regulators and co-regulators, including nuclear transcription factor-κB (NF-κB)(Yin H et al 2014, Li M et al 2014).

Development strategy:
In the context of the OECD (Organization for Economic Co-operation and Development) Adverse Outcome Pathway (AOP) Handbook, Key Events (KEs) are critical steps that occur in a sequence leading from a molecular initiating event (MIE) to an adverse outcome. Essentiality of KEs refers to demonstrating that a particular key event is necessary for the overall progression of the pathway and the eventual manifestation of the adverse outcome. Here's how we can support for the essentiality of the KEs in accordance with the OECD AOP Handbook:
1.Identify the Key Events (KEs): Clearly state the key events in the sequence that leads from the initial molecular event to the adverse outcome. These key events should reflect the critical steps that are believed to be involved in the pathway.
2.Biological Plausibility: Explain the biological rationale and scientific evidence supporting each key event. This should include mechanistic understanding of how each key event contributes to the overall pathway. Provide information on relevant biological processes, molecular interactions, and any existing knowledge in the literature that supports the occurrence of these events.
3. Empirical Evidence: Describe any experimental data or studies that directly demonstrate the occurrence of each key event. This can include in vitro studies, animal models, human data, or any other relevant research that provides evidence for the occurrence of these events in response to the molecular initiating event.
4. Temporal Relationship: Discuss the temporal relationship between each key event and its position in the pathway. Explain how the occurrence of one key event leads to the initiation or occurrence of the subsequent key event. This demonstrates the sequential progression of events leading to the adverse outcome.
5. Dose-Response Relationship: If available, provide information on the dose-response relationship between the molecular initiating event and the subsequent key events. This can strengthen the argument for the essentiality of each key event by showing that changes in the dose of the initiating event correspond to changes in the occurrence of the key events.
6. Concordance in Different Systems: If possible, highlight how the key events have been observed across different biological systems, species, or experimental conditions. Consistency in the occurrence of key events in diverse settings reinforces their essentiality in the pathway.
7. Counter Evidence or Uncertainties: Acknowledge any counter evidence or uncertainties related to the essentiality of the key events. Address any conflicting data or alternative explanations that have been proposed in the literature.
8. Overall AOP Plausibility: Summarize the overall plausibility of the AOP, emphasizing the role of each key event in the pathway. Explain how the sequence of events is coherent, biologically reasonable, and well-supported by available evidence.By providing a comprehensive overview of the biological rationale, empirical evidence, and logical progression of key events in the AOP, we have effectively support the essentiality of these events in accordance with the OECD AOP Handbook.

Regulatory relevance (metastatic breast cancer):
The Adverse Outcome Pathway (AOP) holds substantial regulatory significance as a structured framework for understanding and predicting the biological sequence of events leading from DNA damage to a metastatic breast cancer. By elucidating the causal relationships between key events along the pathway, AOP offer a comprehensive understanding of toxicological mechanisms and provide a basis for informed decision-making in risk assessment and regulatory decision-making. AOPs facilitate the integration of diverse scientific data, enabling regulators to evaluate the potential impact of chemical exposures on human health and the environment. These pathways empower the development of targeted testing strategies, alternative methods, and safer chemical design, ultimately enhancing the efficiency and accuracy of risk assessment and regulatory policies.
Metastasis, the process by which cancer cells spread from the primary tumor to distant sites in the body, holds significant regulatory importance in cancer biology and beyond. Understanding the regulatory mechanisms underlying metastasis is crucial for developing effective therapeutic strategies and improving patient outcomes. Here are some key aspects of its regulatory significance:
1. Therapeutic Target Identification: Regulatory pathways governing metastasis represent potential targets for therapeutic intervention. By elucidating the signaling networks and molecular drivers involved in metastatic processes such as cell migration, invasion, and angiogenesis, researchers can identify druggable targets for the development of anti-metastatic therapies. Targeting these pathways can potentially inhibit the spread of cancer cells and prevent the formation of secondary tumors, thereby improving patient survival and quality of life.
2. Biomarker Discovery: Metastasis-specific biomarkers have diagnostic, prognostic, and therapeutic implications. Regulatory molecules or genetic signatures associated with metastatic potential can serve as biomarkers for predicting patient outcomes, stratifying patients for personalized treatment approaches, and monitoring disease progression. Biomarker discovery efforts aim to identify molecular signatures indicative of metastatic propensity, enabling early detection of metastasis and guiding treatment decisions.
3. Therapeutic Resistance Mechanisms: Metastatic tumors often exhibit resistance to conventional therapies, posing a significant clinical challenge. Regulatory mechanisms underlying therapy resistance in metastatic cancer cells, such as alterations in drug efflux pumps, DNA repair pathways, and apoptotic signaling, need to be elucidated. Understanding these resistance mechanisms can inform the development of novel therapeutic strategies to overcome drug resistance and improve treatment efficacy in metastatic cancer patients.
4. Microenvironment Modulation: The tumor microenvironment plays a crucial role in regulating metastasis by providing a supportive niche for cancer cell survival, proliferation, and dissemination. Regulatory factors within the tumor microenvironment, including stromal cells, immune cells, extracellular matrix components, and signaling molecules, influence metastatic progression. Targeting the tumor microenvironment to disrupt pro-metastatic signaling pathways or enhance anti-tumor immune responses represents a promising therapeutic approach to inhibit metastasis and improve treatment outcomes.
5. Epigenetic Regulation: Epigenetic alterations, such as DNA methylation, histone modifications, and non-coding RNA dysregulation, contribute to metastatic phenotypes by modulating gene expression programs associated with cell motility, invasion, and metastatic colonization. Understanding the epigenetic regulatory mechanisms driving metastasis can provide insights into novel therapeutic targets and strategies for epigenetic therapy in metastatic cancer.
In summary, metastasis exerts significant regulatory influence on cancer progression and treatment response. Elucidating the molecular and cellular regulatory mechanisms governing metastasis is essential for the development of targeted therapies, biomarker-driven treatment strategies, and interventions to overcome therapeutic resistance. By targeting metastasis-specific pathways and processes, researchers aim to improve patient outcomes and ultimately reduce the morbidity and mortality associated with metastatic cancer.

Overall assessment:
Increased DNA damage and mutations [Evidence: high]: DNA damage refers to any modification in the physical and/or chemical structure of DNA resulting in an altered DNA molecule that is different from the original DNA molecule with regard to its physical, chemical, and/or structural properties".External factors to the cell such as environmental or potentially aggressive factors produced by the normal cell metabolism can damage the DNA. The effects caused by the action of endogenous factors may be more serious and/or more extensive than the effect of most of the exogenous DNA damaging factors. Evidence suggested that prolonged alcohol intake is positively associated with an increased risk of cancer. It can cause changes in the sequence of genomic DNA, which may act as a tumor promoter as well. Alcohol consumption can result in the generation of DNA-damaging molecules such as reactive oxygen species (ROS), lipid peroxidation products, and acetaldehyde. Strand breaks and oxidative base damage in DNA can be produced by hydroxyl radicals which are both mutagenic and cytotoxic. Alcohol is a known inducer of microsomal oxidizing system, which includes a specific ethanol-inducible form of cytochrome P450, referred to as CYP2EL (Lieber C 1992). This effect on the enzyme system has been associated with liver pathology induced by alcohol (Morimoto M et al 1993, French S et al 1993, Nanji A et al 1994, Albano E et al 1996). Again the damaging effects of high levels of CYP2E1 may be mediated by the generation of ROS (Cederbaum 1989, Reinke L et al 1990, Ishii H et al 1989). ROS that is highly reactive, include the oxygen radicals superoxide anion and hydroxyl radicals and can react with lipids, proteins, and DNA and thereby damage them (Knecht K et al 1990). It has been confirmed in vivo experiments that hydroxyethyl radical formation takes place after ethanol exposure (Albano E et al 1996, Moore D et al 1995, Clot, P et al 1996, Thurman R 1973). Chronic exposure to ethanol also results in increased production of H202, (Kukieka E et al 1992, Kukielka, E., & Cederbaum, A. I. 1994) which can react with metal ions (such as iron in the Fenton reaction); thus resulting in the production of the highly reactive hydroxyl radicals. DNA is very sensitive to the attack by the hydroxyl radical. A sensitive assay for hydroxyl radical formation from CYP2E1 uses DNA damage (strand breakage) as an endpoint (Breen AP, Murphy JA 1995). Apart from this, more than twenty different types of DNA base damage with diverse biological properties are produced by hydroxyl radical (Moriya M 1993).8-hydroxy-2'-deoxyguanosine, is one such DNA lesion brought about by oxidative stress. This is mutagenic, due to the tendency of DNA polymerases to misincorporate deoxyadenosine residues opposite this oxidized base (Song B 1996).
Inadequate DNA cross-link repair mechanisms [Evidence:high]:
As a result of DNA damage, DNA repair activities change. A variety of genotoxic agents, such as N-nitrosodimethylamine, aflatoxin B1, and 2-acetylaminofluorene induce the protein, O6-Alkylguanine-DNA alkyltransferase (ATase), are responsible for the repair of DNA alkylation damage in rats (O’Connor, 1989; Chinnasamy et al.,1996). Grombacher and Kaina (1996) reported an increased human ATase mRNA expression by alkylating agents like N-methyl-N′-nitro-N-nitrosoguanidine and methyl methanesulphonate and by ionizing radiation via the induction of the ATase promoter. ATase mRNA expression was increased in response to treatment with 2-acetylaminofluorene in rat liver (Potter et al., 1991; Chinnasamy et al., 1996). In another study, it was demonstrated that ATase gene induction is p53 gene-dependent: ATase activity was induced in mouse tissues following γ-irradiation in p53 wild-type mice, but not in p53 null animals (Rafferty et al., 1996). Alkylating agents and X-rays also induce DNA glycosylase, alkylpurine-DNA-N-glycosylase (APNG) (Lefebvre et al., 1993; Mitra and Kaina, 1993).
Increased mutations [Evidence: moderate]: Inadequate repair causes damaged DNA to be retained and used as a template during DNA replication. Incorrect nucleotides may be inserted during the replication of damaged DNA, and these nucleotides become 'fixed' in the cell after replication. The mutation propagates to more cells as a result of further replication. Non-homologous end joining (NHEJ) is one of the repair methods employed in human somatic cells to repair DNA double-strand breaks (DSBs). (Petrini et al., 1997; Mao et al., 2008). However, this mechanism is prone to errors and may result in mutations during the DNA repair process. (Little, 2000). As it does not use a homologous template to repair the DSB, NHEJ is considered error-prone. Many proteins work together in the NHEJ pathway to bridge the DSB gap by overlapping single-strand termini that are typically less than 10 nucleotides long. (Anderson, 1993; Getts & Stamato, 1994; Rathmell & Chu, 1994). Errors are introduced during this process, which can result in mutations like insertions, deletions, inversions, or translocations.
Increased micro RNA expression [Evidence: moderate]: DNA damage-responsive transcription factors, such as NF-kB, E2F, and Myc, are also involved in miRNA transcription regulation. The p53 protein also functions as a transcriptional repressor by binding to miRNA promoters and preventing the recruitment of transcriptional activators. For example, p53 prevents the TATA-binding protein from binding to the TAATA site in the promoter of the miR-17-92 cluster gene, suppressing transcription. Under hypoxic conditions, the miR-17-92 cluster is suppressed by a p53-dependent mechanism, making cells more susceptible to hypoxia-induced death (Yan et al.,2009).
Decreased SIRT1 expression [Evidence: moderate]: There are several signaling pathways that establish the role of increased miRNA expression in downregulating the SIRT 1 gene few of which are listed as follows; Butyrate has been demonstrated to cause apoptosis and reduce carcinogenesis in a variety of cancers (Tailor et al.,2014; Rahmani et al.,2002). Although butyrate has been shown to suppress SIRT1 gene expression in various cancers, this has yet to be proven in hepatocellular carcinoma (HCC) (Iglesias et al., 2007). In HCC, miR-22 was found to be downregulated, and its low levels aided carcinogenesis (Zhang et al.,2010). The Huh7 cells' in vitro proliferation was decreased by miR-22 expression, which activated apoptosis. In Huh7 cells, on the other hand, SIRT1 expression was high, which enhanced the expression of antioxidants such as superoxide dismutase (SOD), allowing cell growth to continue (Chen et al.,2012). Butyrate upregulated miR-22 in Huh7 cells, which binds directly to the 3′UTR region of SIRT1 and suppresses its expression.Notch3–SIRT1–LSD1–SOX2 Signaling Pathway in metastasis (Wang et al.,2016; Wu et al .,2017).MiR-486 inhibits HCC invasion and tumorigenicity by directly targeting and suppressing SIRT1 expression. This reduced the tumorigenic and chemo-resistant features of LCSCs and inhibited HCC invasion and tumorigenicity (Yan et al.,2019).
Increased activity of NF kB [Evidence: moderate]: SIRT1 deacetylates NFkB. In the context of NFkB, all of the evidence so far points to its signaling being inhibited after SIRT1 deacetylation (Morris, 2012). According to Yeung et al, SIRT1 can directly interact with and deacetylate the RelA/p65 component of the NF-B complex (Yeung et al.,2004). NF-B can be activated by cytokines (TNF-, IL-1), growth factors (EGF), bacterial and viral products (lipopolysaccharide (LPS), dsRNA), UV and ionizing radiation, reactive oxygen species (ROS), DNA damage, and oncogenic stress from inside the cells. Almost all stimuli eventually activate a large cytoplasmic protein complex called the inhibitor of B (IB) kinase (IKK) complex via a so-called "canonical pathway." The exact composition of this complex is unknown, however, it has three fundamental components: IKK1/IKK, IKK2/IKK, and NEMO/IKK. IB is phosphorylated by the activated IKK complex, which marks it for destruction by the -transducin repeat-containing protein (-TrCP)-dependent E3 ubiquitin ligase-mediated proteasomal degradation pathway (Liu et al., 2012;Li et al., 2002). As a result, unbound NF-B dimers can go from the cytoplasm to the nucleus, bind to DNA, and control gene transcription.
Antagonism of estrogen receptor [Evidence: moderate]: Activation NF-κB in breast cancer leads to loss of Estrogen Receptor (ER) expression and Human Epidermal Growth Factor Receptor 2 (HER-2) overexpressed via epidermal growth factor receptor (EGFR) and Mitogen-Activated Protein Kinase (MAPK) pathway (Laere et al.,2007). Indeed, the binding of epidermal growth factor (EGF) to its receptor (EGFR) activates NF-B, which most likely contributes to this transcription factor's increased activity in ER-negative breast cancer cells (Shostak et al.,2011). Because of the constitutive production of cytokines and growth factors, loss of ER function has been linked to constitutive NF-kB activity and hyperactive MAPK, resulting in aggressive, metastatic, hormone-resistant malignancies (Ali et al., 2002). Activation of the progesterone receptor can reduce DNA binding and transcriptional activity by inhibiting NF-B-driven gene expression (Kalkhoven et al., 1996). HER-2 stimulates NF-B via the conventional route, which includes IKK (Merkhofer et al., 2010).
Epithelial-mesenchymal transition cell [Evidence: high]: Estrogen/ERa signaling maintains an epithelial phenotype and suppresses EMT.ERa signaling promotes proliferation and epithelial differentiation and opposes EMT. Various studies support this finding (Eeckhoute et al.,2007, Kouros-Mehr et al.,2008, Nakshatri et al., 2009, Taylor et al.,2010). ER-a negative was related to activation of genes implicated in Wnt, Sonic Hedgehog, and TGF-b signaling, indicating epithelial-mesenchymal transition (EMT)(Wik et al.,2013).
Metastatic breast cancer [Evidence: high]: The “epithelial-mesenchymal transition” (EMT), a key developmental regulatory program, has been reported to play critical and intricate roles in promoting tumor invasion and metastasis in epithelium-derived carcinomas in recent years. Some of the cells undergoing EMT have the characteristics of cancer stem cells (CSCs), which are linked to cancer malignancy (Shibue & Weinberg, 2017; Shihori Tanabe, 2015a, 2015b; Tanabe, Aoyagi, Yokozaki, & Sasaki, 2015). Cancer metastasis and cancer therapeutic resistance are linked to the EMT phenomenon (Smith & Bhowmick, 2016; Tanabe, 2013). EMT causes the cell to escape from the basement membrane and metastasize by increasing the production of enzymes that break down extracellular matrix components and decreasing adherence to the basement membrane (Smith & Bhowmick, 2016).
Overall Assessment:
overall assessment of the AOP was based on the biological domain of the applicability, the essentiality of all KEs, Biological plausibility of each KER, Empirical support for each KER, and Quantitative weight of evidence considerations optional.
| MIE 1669 | KE 155 | KE 185 | KE1980 | KE1981 | KE 1172 | KE 112 | KE1457 | AO1982
Sex/Life stage /Taxa | Female/Reproductive/Human,human cell line,mice,rat | Female/Reproductive/Rat/rat cel lines/mouse | Female/Reproductive/Mice,yeast,hman cel line | Female/Reproductive/canine,mouse,human cell line | Female/Reproductive/human,human cell ine | Female/Reproductive/human,human cell ine,mice | Female/Reproductive/human,human cell ine,mice | Female/Reproductive/hman,hman cell line | Female/Reproductive/hman,hman cell line,mice
Essentiality of KEs | Direct Evidence | Direct Evidence | Direct Evidence | Direct Evidence | Direct Evidence | Direct Evidence | Direct Evidence | Direct Evidence | Direct Evidence
Empirical Support of KER | High for MIE1669 to KE155 | High for KE 155 to KE 185 | Moderate for KE 185 to KE1980 | Moderate for KE1980 to KE1981 | Moderate for KE1981 to KE 1172 | Moderate for KE 1172 to KE 112 | High for KE 112 to KE1457 | High for KE 1457 to AO 1982 | -
Biological plausibiity of KER | High for MIE1669 to KE155 | High for KE 155 to KE 185 | Moderate for KE 185 to KE1980 | Moderate for KE1980 to KE1981 | Moderate for KE1981 to KE 1172 | Moderate for KE 1172 to KE 112 | Moderate for KE 112 to KE1457 | High for KE 1457 to AO 1982 | -
Quantitative assessment | PCR-RFLP OHdG – ELISA &RT- PCR, Western Blot MAPK assay, Immunoprecipitation, Western immunoblotting | Quantification of ATase activity – BSA method APNG assay, OXOG glycosylase activity assay, Western immunoblotting, Immunohistochemical detection of ATase. | Acetaldehyde assay, Extract preparation and Western blotting, N2- Ethyl dGuo quantitation | Western blotting,clonal survival assay,FACs | qRT-PCR,Western blotting,Luciferase reporter assay Micro-array | qRT-PCR,immunohistochemistry | qRT-PCR, immunohistochemistry () | IHC,micro array,qPCR, SNP array | qRT-PCR,,Luciferase reporter assay ,immunoblotting,immunoprecipitation,cell invasion assay,cell migration assay,
References | Chen CH et al 2011, | Panida Navasumrit et al, 2001),Kotova N et al, 2013,Garaycoechea JI et al, 2012 | Abraham J et al 2011,Garaycoechea JI et al, 2018,Voordeckers K et al, 2020 | van Jaarsveld MT et al 2014, Abdelfattah, N et al, 2018,Liu Z et al, 2017,Zhang X et al,2011 Wan G et al, 2013,Bulkowska M et al, 2017 | Shen ZL et al 2016,Guo S et al 2020,Bae HJ et al 2014,Zhou J et al 2017,Fu H et al 2018,,Lian B et al 2018,Guan Y et al 2017,Yang X et al 2014,Jiang G et al 2016,Luo J et al 2017,Tian Z et al 2016,Yan X et al 2019,Zhang S et al 2016 | McGlynn LM et al 2014,Paul T. Pfluger et al 2008,Yeung F et al 2004 | Sampepajung E et al 2021, Van Laere SJ et al 2007, Singh S et al 2007,Holloway JN et al 2004,Biswas DK et al 2000, Song RX et al 2005,Scherbakov AM et al 2009,Allred DC and Mohsin SK 2000 Biswas DK et al 2001 | Wik E et al 2013,,Bouris P et al 2015, Liu Y et al 2015,Al Saleh S et al 2011,Zeng Q et al 2014,Ye Y et al 2010, Lin, HY et al 2018 | Liang et al., 2013;Liu et al., 2016;Zhang et al.,2015; Chen et al., 2015;Yue et al.,2019;Wang et al., 2018;Yu et al.,2017

Domain of applicability:
Sex:The AOP is appicable to women.However study suggests that the relative risk of breast cancer in men is comparable to that in women for alcohol intakes below 60 g per day. It continues to increase at high consumption levels not usually studied in women (Guénel P et al 2004).
Life stage:There are no research articles which highlight the role alcohol in a particular life stage.In addition, age-related differences in response to alcohol exposure are neither uniform nor linear. The data available is insufficient which direct the construction of a catalog of “appropriate” tests or to define all the factors which influence nonlinear effects (Squeglia LM et al 2014).
Taxonomic:The evidences for the key events of this AOP are available in various species ike rat,mice and humans.

Essentiality of the key events:
Direct evidence is available for all the suggested key events. However the strength of weight of evidence varies from moderate to high. however, some inconsistencies are also available. majority of the experimental evidence is available in rats, mice, canine and human cell lines. only a few studies are available on human subjects.
- Human normal hepatocytes (HL-7702) were subjected to escalating doses of N,N-dimethylformamide for 24 hours (C. Wang et al., 2016). At all concentrations, a concentration-dependent increase in ROS was detected; the rise was statistically significant when compared to control (6.4, 16, 40, 100 mM). Until the highest two concentrations (40 and 100 mM), no significant rise in 8-oxodG was seen, indicating inadequate repair at these dosages. Excision repair genes (XRCC2 and XRCC3) were considerably up-regulated at 6.4 and 16 mM, well below the doses that significantly produced 8-oxodG, indicating that adequate DNA repair was possible at these low concentrations. These findings show that repair is competent at low concentrations (removing 8-oxodG quickly), but that repair is swamped (i.e., insufficient) at larger doses, where 8-oxodG greatly increases. AS52 Chinese hamster ovary cells (wild type and OGG1-overexpressing) were exposed to varying doses of ultraviolet A (UVA) radiation (Dahle et al., 2008). Formamidopyrimidine glycosylase (Fpg)-sensitive sites were quantified using alkaline elution after increasing repair times (0, 1, 2, 3, 4 h) following 100 kJ/m2 UVA irradiation. OGG1-overexpressing AS52 cells (OGG1+): Fpg-sensitive sites reduced to 71% within half an hour and down to background levels at 4h.Wild type AS52 cells: at 4h, 70% of the Fpg-sensitive sites remained, indicating accumulation of oxidative lesions. Mutations in the Gpt gene was quantified in both wild type and OGG1+ cells by sequencing after 13-15 days following 400 kJ/m2 UVA irradiation.G:C→T:A mutations in UVA-irradiated OGG1+ cells were completely eliminated (thus, repair was sufficient when repair overexpressed).G:C→T:A mutation frequency in wild type cells increased from 1.8 mutants/million cells to 3.8 mutants/million cells following irradiation – indicating incorrect repair or lack of repair of accumulated 8-oxo-dG.
- There is evidence from knock-out/knock-down studies indicating there is a strong link between DNA repair adequacy and the frequency of mutations. Defects in proteins involved in DNA repair resulted in altered mutation frequencies in all of the instances studied when compared to wild-type cases. In cell lines deficient in LIG4 (Smith et al., 2003) and Ku80 (Feldmann et al., 2000), there were significant decline in the frequency and accuracy of DNA repair; rescue experiments performed with these two cell lines further confirmed that inadequate DNA repair was the cause of the observed decreases in repair frequency and accuracy (Feldmann et al., 2000; Smith et al., 2003). There was more spontaneous DNA damage in Nibrin-deficient mouse cells than in wild-type controls, implying insufficient DNA repair. In vivo mutation frequencies were also observed to be higher in Nibrin-deficient mice than in wild-type mice using the corresponding Nibrin-deficient and wild-type mice (Wessendorf et al., 2014). Furthermore, depending on the XPC status of cancer patients, mutation densities in certain genomic areas were influenced differentially. In XPC-wild-type patients, mutation frequencies were higher at DHS promoters and 100 bp upstream of TSS than in cancer patients missing functional XPC (Perera et al., 2016). Finally,it was found that radiation exposure caused four times more mutations in WKT1 cells with lower repair capacity than in TK6 cells with normal repair capacity in a research (Amundson and Chen, 1996).
- There are findings that strongly link the different elements of DNA damage and repair events to the expression of miRNA. Zhang and coworkers examined genome-wide mature miRNA expression in Atm+/+ and Atm-/- littermate mouse embryonic fibroblasts to see how miRNAs are regulated in the DNA damage response (MEFs)(Zhang et al.,2011). MEFs were given neocarzinostatin (NCS), a radiomimetic medication that causes DSBs (Ziv et al., 2006). Mouse miRNA microarray analysis was used to determine miRNA expression profile in each sample, which was done at several time points (0–24 hr). As many as 71 distinct miRNAs were found to be considerably (2-fold) upregulated in the NCS-treated Atm+/+ MEFs, but not in the corresponding Atm-/- MEFs, implying that DNA damage stress causes broad-spectrum changes in miRNA expression. According to Wan et al., regulatory RNA-binding proteins in the Drosha and Dicer complexes, such as DDX5 and KSRP, drive posttranscriptional processing of primary and precursor miRNAs after DNA damage. The findings show that nuclear export of pre-miRNAs is increased in an ATM-dependent manner after DNA damage. The ATM-activated AKT kinase phosphorylates Nup153, a main component of the nucleopore, resulting in enhanced interaction between Nup153 and Exportin-5 (XPO5) and increased nuclear export of pre-miRNAs. These findings demonstrate that DNA damage signalling is important for miRNA transport and maturation. In agreement with previous reports showing that ATM-activated p53 and KSRP promote miRNA expression (Suzuki et al., 2009; Zhang et al., 2011), the study found 61 p53-dependent miRNAs and 29 KSRP-dependent miRNAs among the ATM-induced miRNAs.
- In Jiang et al's study, the cellular function and molecular mechanism of miR2045p in hepatocellular cancer were investigated (HCC)(Jiang et al.,2016). Shen et al showed that downregulation of miR-199b is associated with distant metastasis in colorectal cancer via activation of SIRT1 and inhibition of CREB/KISS1 signalling(Shen et al., 2016). A study by Tian et al found that MicroRNA-133b targets Sirt1 and suppresses hepatocellular carcinoma cell progression(Tian et al., 2016). In liver cancer, Yan et al discovered that MicroRNA 486 5p acts as a tumour suppressor of proliferation and cancer stem-like cell characteristics by targeting Sirt1(Yan et al.,2019). Zhang et al reported that MicroRNA-22 functions as a tumor suppressor by targeting SIRT1 in renal cell carcinoma (Zhang et al., 2016).
- According to Lu et al, SIRT1 inhibited the growth of gastric cancer through inhibiting the activation of STAT3 and NF-B (Lu et al.,2014). The goal was to look at SIRT1's regulatory effects on gastric cancer (GC) cells (AGS and MKN-45) as well as the links between SIRT1 and STAT3 and NF-B activation in GC cells. The SIRT1 activator (resveratrol RSV) was discovered to contribute to the repression of viability and increase of senescence, which was reversed by SIRT1 inhibitor (nicotinamide NA) and SIRT1 depletion using the CCK-8 and SA-β-gal assays, respectively. SIRT1 activation (RSV supplement) reduced not only STAT3 activation, including STAT3 mRNA level, c-myc mRNA level, phosphorylated STAT3 (pSTAT3) proteins, and acetylizad STAT3 (acSTAT3) proteins, but also pNF-B p65 and acNF-B p65 suppression. The effects of RSV were reversed by NA. Furthermore, when STAT3 or NF-B were knocked down, neither RSV nor NA could affect cellular survival or senescence in MKN-45 cells. Overall, the outcomes of the study revealed that SIRT1 activation could cause GC in vitro to lose viability and senescence. Furthermore, our findings demonstrated that SIRT1 inhibited proliferation in GC cells and was related to deacetylation-mediated suppression of STAT3 and NF-B protein activation. The levels of SIRT1 protein expression in non-small-cell lung cancer (NSCLC) cell lines were examined in a study by Yeung et al.,2004. In comparison to immortalised epithelial human lung NL-20 cells, NSCLC cells exhibit significant quantities of SIRT1 protein, as reported by other researchers (Luo et al, 2001; Vaziri et al, 2001). Pharmacological modulators of Sirtuin activity were employed to see if NF-kB transcription was regulated by Sirtuins (Landry et al, 2000; Bedalov et al, 2001; Howitz et al, 2003). Transient luciferase reporter experiments revealed that cells pretreated with resveratrol had very minimal NF-kB transcription following the presence of TNFa. TNFa-induced NF-kB activity was boosted when cells were pretreated with the Sirtuin inhibitors nicotinamide or splitomicin. NF-kB transcription was also potentiated in cells treated with trichostatin A (TSA), an HDAC class I and class II inhibitor, as expected.
- In specific subclasses of human breast cancer cells and tumour tissue specimens, an enhanced level of activated NF-kB is found, primarily in erbB2-overexpressing ER-negative breast cancer (Biswas et al 2000;2003). Singh et al explored a variety of methods to inhibit NF-kB activation in ER-negative breast cancer cells and looked at the effects on cell proliferation, apoptosis, and tumour growth in xenografts(Singh et al.,2007). In a prospective cohort study, Sampepajung et al used immunohistochemistry (IHC) to examine NF-B expression and intrinsic subtypes of breast cancer tissue and found a significant correlation between negative ER and overexpression of NF-B (p 0.05), with overexpression of NF-B being higher in negative ER (77.3 percent) compared to positive ER (47.4 percent )( Sampepajung et al., 2021). Laere et al suggested that activation of NF-kB in inflammatory breast cancer (IBC) is associated with loss of estrogen receptor (ER) expression, indicating potential crosstalk between NF-kB and ER(Laere et al.,2007). Differential Sensitivity of ER α and ERβ Cells to the NF-kB Inhibitor Go6976 was tested. A differential sensitivity to Go6976 by ER α and ERβ breast cancer cells was observed (Holloway et al.,2004). The ER α cells were more sensitive and less viable after treatment with this NF-kB inhibitor. The IC50 (50% killing) by Go6976 was 1 mM for Era of MDA-MB435 and MDA-MB231 breast cancer cells, whereas it was greater than 10 mM for ERa of MCF-7 and T47D or the normal mammary epithelial H16N cells. At 10 mM Go6976, about 80% of the ERa cells were killed, whereas only 15–30% of ERa and normal H16N cells were sensitive to this compound. The relative resistance of the H16N normal human mammary cells indicates a possible high therapeutic index of Go6976 against ERa cancer cells.
- Endogenous ER silencing causes EMT in ER-positive breast cancer cells. ER-positive MCF-7 cells were infected with ER shRNA lentiviral particles and stable clones were selected with puromycin (optimal dose of 0.8 g/mL) to knock down ER gene expression (Zheng et al.,2014). When the number of cell passages was increased following infection, the expression of ER was gradually knocked down. Saleh et al. hypothesise that loss of oestrogen receptor function, which causes endocrine resistance in breast cancer, also causes trans-differentiation from an epithelial to a mesenchymal phenotype, which causes enhanced aggressiveness and metastatic tendency(Saleh et al., 2011).
- EMT is the most crucial step in initiating metastasis, including metastasis to lymph nodes, because tumour cell movement is a pre-requisite for the metastatic process (Da et al., 2017). Multiple signalling pathways cause cancer cells to lose their cell-to-cell connections and cellular polarity during EMT, increasing their motility and invasive ness (Huang et al., 2017). MMPs cause E-cadherin to be cleaved, which increases tumour cell motility and invasion (Pradella et al., 2017). Chen et al investigated the potential function of MDM2 in ovarian cancer SKOV3 cells' EMT and metastasis(Chen et al.,2015). TGFbeta and Twist induce EMT by upregulating the expression of EMT markers such Snail, Vimentin, N-cadherin, and ABC transporters like ABCA3, ABCC1, ABCC3, and ABCC10 (Saxena et al., 2011).In the treatment with about 0.3, 3, 30 mM of doxorubicin, human mammary epithelial cells (HMLE) stably expressing Twist, FOXC2 or Snail demonstrate increased cell viability compared to control HMLE, dose-dependently (Saxena et al., 2011).

Weight of evidence:
Increased, DNA damage and mutation leads to Inadequate DNA repair
DNA base excision repair (BER) and, to a lesser extent, nucleotide excision repair (NER) are used to repair oxidative DNA damage. Previous research has found thresholded dose-response curves in oxidative DNA damage and attributed these findings to a lack of repair capability at the curve's inflection point (Gagne et al., 2012; Seager et al., 2012). Following chemical exposures, in vivo, a rise and buildup of oxidative DNA lesions was seen despite the activation of BER, suggesting poor repair of oxidative DNA lesions beyond a certain level(Ma et al., 2008).
Empirical Evidence (include consideration of temporal concordance ) has been documented in several studies as follows;
Compound class | Species | Study type | Dose | KER findings | Reference
N,N-dimethylformamide | Homosapiens hepatocyte cell line | In vitro Experimental | mM | Increased DNA damage leads to decreased DNA cross link repair mechanisms | Wang et al.,2016
UV radiation | Cricetulus griseus(Chinese hamster) | -do- | kJ/m2 | -do- | Dahle et al.,2008
X-rays | Human leukemia cell line | -do- | Gy/min | -do- | Li et al.,2013
X rays | Mice | In vivo Experimental | Gy/min | -do- | Li et al.,2013
Aniline | Rat | -do- | Kg/day | -do- | Ma et al.,2008
Inadequate DNA repair leads to Increase, Mutations
There will be no increase in mutation frequency if DNA repair is capable of appropriately and efficiently repairing DNA lesions caused by a genotoxic stressor.
For alkylated DNA, for example, efficient AGT removal will result in no increases in mutation frequency. However, once AGT reaches a certain dose, it becomes saturated and can no longer effectively remove alkyl adducts. Mutation occurs when O-alkyl adducts are replicated. The evidence that unrepaired O-alkylated DNA replication induces mutations in somatic cells is vast and has been evaluated. (Basu and Essigmann 1990; Shrivastav et al. 2010).
Empirical Evidence (include consideration of temporal concordance ) has been documented in several studies as follows;
Compound class | Species | Study type | Dose | KER findings | Reference
UV radiation | Chinese hamster | In vitro | kJ/m2 | inadequate DNA repair leads to increased mutations | Dahle et al.,2008
| Mice | In vivo | | -do- | Klungland et al., 1999
X ray | human | In vitro | Gy | -do-(dose-incidence) | Mcmohan et al., 2016
Increase, Mutations leads to Increase,miRNA levels
Evidences suggest that transcription pathway for miRNAs is regulated in the DNA damage response (DDR).Inadequate repair and mutations increase miRNA expression.DNA damage-responsive transcription factors, such as NF-kB, E2F, and Myc, are also involved in miRNA transcription regulation.The p53 protein also functions as a transcriptional repressor by binding to miRNA promoters and preventing the recruitment of transcriptional activators.The empirical and dose response evidence for increased mutations inducing miRNA expression has been documented as follows;
Compound class | Species | Study type | Dose | KER findings | Reference
Neocarzinostatin | Mouse Fibroblast | In vitro | Ng/ml | Increased mutation leads to increased microRNA expression | Ziv et al.,2006
Neocarzinostatin | Mouse Fibroblast | In vitro | Ng/ml | -do- | Zhang et al.,2011
Cisplatin and IR | Human mammary epithelial cells | In vitro | mM and Gy | -do- | Jaarsveld et al., 2014
Increase,miRNA levels leads to Decrease,SIRT1(sirtuin 1) leves
There are several pathways which suggest suppression of SIRT1 expression when miRNA is elevated.SIRT1 was downregulated at the mRNA and protein levels when miR-138 expression was increased. MiR-138 binds to the SIRT1 gene's 3′UTR unique complimentary site and inhibits SIRT1 expression directly, preventing HCC proliferation, migration, and invasion (Luo et al.,2017).When compared to the normal hepatic cell line L02, SIRT1 is overexpressed, while miR-138 levels are lowered in HepG2, SMMC7721, Bel7404, and HCCM3 .
The evidence for this fact has been listed as follows;
Compound class | Species | Study type | KER findings | Reference
| Human HCC Cell lines | In vitro | Increased miRNA leads to Reduced SIRT1 | Jiang et al.,2016; Luo et al.,2017; Tian et al., 2016; Yan et al.,2019; Bae et al.,2014;Zhou et al.,2017
| Human CRC cell lines | In vitro | -do- | Shen et al., 2016;Lian et al.,2018
| Human RCC Cell lines | In vitro | -do- | Zhang et al., 2016;Fu et al.,2018
Astragalus Polysachcharide | Prostate cancer cell lines | In vitro | -do- | Guo et al.,2020;Yang et al.,2014
| Lung cancer cell lines | In vitro | -do- | Guan et al.,2017
Decrease,SIRT1(sirtuin 1) leves leads to Increase activation, Nuclear factor kappa B (NF-kB)
SIRT1 suppresses NF-B signalling either directly by deacetylating the RelA/p65 subunit or indirectly by triggering repressive transcriptional complexes, which frequently involve heterochromatin formation at NF-B promoter regions. SIRT1 expression and signalling are both inhibited by NF-B.
Zhang et al. found that overexpressing RelA/p65 protein increased SIRT1 expression at both the transcriptional and protein levels (36 h treatment), whereas knocking down RelA/p65 expression decreased TNF-induced SIRT1 expression (8 h treatment)(Zhang et al.,2010). They also discovered that the RelA/p65 protein may bind to the SIRT1 promoter's NF-B motifs. These findings suggest that NF-B may promote SIRT1 expression. Given that SIRT1 induction appeared to occur much later than NF-B activation, it appears that this action could represent a feedback response limiting inflammation and eventually generating endotoxin tolerance.